Ginsenoside Re
KEGG compound C08944

Properties
  Formula: C48H82O18
  Exact mass: 946.5501
  Mol weight: 947.15

Classification
  Lipids > PR  Prenol lipids > PR01 Isoprenoids > PR0106 C30 isoprenoids (triterpenes) > PR010608 Dammarane triterpenoids
  Phytochemical compounds > Terpenoids > Triterpenoids (C30) > Dammarenes
  Dietary phytochemicals [br08012.html] > Other phytochemicals

Cross-references
  CAS: 52286-59-6
  PubChem: 11136
  LIPIDMAPS: LMPR0106080015
  KNApSAcK: C00003518
  NIKKAJI: J38.851C
